Complex: Sdcbp-Tlr7-Unc93b1 complex
Organism: Mus musculus
Source: CORUM 5.0

Subunits:
1. Sdcbp
2. Tlr7
3. Unc93b1